Pathway figure: Alzheimer's AB assembly binds sodium pump and blocks endothelial NOS activity via ROS-PKC pathway in brain vascular endothelial cells
Paper: Alzheimer's Aβ assembly binds sodium pump and blocks endothelial NOS activity via ROS-PKC pathway in brain vascular endothelial cells. Tomoya Sasahara, et al. iScience. 2021 Sep 24;24(9):102936. PMC8379508, F8

Caption: Schematic illustration of the mechanism of ASPD-induced suppression of eNOS activity in brain microvessel endothelial cellsASPD bind to cell-surface NAKα3 in caveolae on cerebral microvessel endothelial cells, promote mitochondrial ROS production, activate PKC, increase eNOS-Thr495 phosphorylation, and attenuate NO release, resulting in suppression of blood microvessel relaxation response.
